Source: MiMeDB, the Microbial Metabolites Database

Reactions (main precursor => main product)
Malonyl-CoA => Coenzyme A; enzyme: Malonyl CoA-acyl carrier protein transacylase; found in 1 microbe, among them Escherichia coli; source PathBank
CL(10:0/10:0/10:0/28:0) => Capric acid; enzyme: Cardiolipin-specific deacylase 1, mitochondrial; found in 1 microbe; source PathBank
CL(10:0/10:0/10:0/30:0) => Capric acid; enzyme: Cardiolipin-specific deacylase 1, mitochondrial; found in 1 microbe; source PathBank
CL(10:0/10:0/12:0/26:0) => Capric acid; enzyme: Cardiolipin-specific deacylase 1, mitochondrial; found in 1 microbe; source PathBank
CL(10:0/10:0/12:0/28:0) => Capric acid; enzyme: Cardiolipin-specific deacylase 1, mitochondrial; found in 1 microbe; source PathBank
CL(10:0/10:0/12:0/28:1(11Z)) => Capric acid; enzyme: Cardiolipin-specific deacylase 1, mitochondrial; found in 1 microbe; source PathBank
CL(10:0/10:0/12:0/28:1(9Z)) => Capric acid; enzyme: Cardiolipin-specific deacylase 1, mitochondrial; found in 1 microbe; source PathBank
CL(10:0/10:0/12:0/30:0) => Capric acid; enzyme: Cardiolipin-specific deacylase 1, mitochondrial; found in 1 microbe; source PathBank
CL(10:0/10:0/14:0/24:0) => Capric acid; enzyme: Cardiolipin-specific deacylase 1, mitochondrial; found in 1 microbe; source PathBank
CL(10:0/10:0/14:0/26:0) => Capric acid; enzyme: Cardiolipin-specific deacylase 1, mitochondrial; found in 1 microbe; source PathBank
CL(10:0/10:0/14:0/26:1(11Z)) => Capric acid; enzyme: Cardiolipin-specific deacylase 1, mitochondrial; found in 1 microbe; source PathBank
CL(10:0/10:0/14:0/26:1(9Z)) => Capric acid; enzyme: Cardiolipin-specific deacylase 1, mitochondrial; found in 1 microbe; source PathBank
CL(10:0/10:0/14:0/28:0) => Capric acid; enzyme: Cardiolipin-specific deacylase 1, mitochondrial; found in 1 microbe; source PathBank
CL(10:0/10:0/14:0/28:1(11Z)) => Capric acid; enzyme: Cardiolipin-specific deacylase 1, mitochondrial; found in 1 microbe; source PathBank
CL(10:0/10:0/14:0/28:1(9Z)) => Capric acid; enzyme: Cardiolipin-specific deacylase 1, mitochondrial; found in 1 microbe; source PathBank
CL(10:0/10:0/14:0/30:0) => Capric acid; enzyme: Cardiolipin-specific deacylase 1, mitochondrial; found in 1 microbe; source PathBank
CL(10:0/10:0/14:1(11Z)/26:0) => Capric acid; enzyme: Cardiolipin-specific deacylase 1, mitochondrial; found in 1 microbe; source PathBank
CL(10:0/10:0/14:1(11Z)/26:1(11Z)) => Capric acid; enzyme: Cardiolipin-specific deacylase 1, mitochondrial; found in 1 microbe; source PathBank
CL(10:0/10:0/14:1(11Z)/26:1(9Z)) => Capric acid; enzyme: Cardiolipin-specific deacylase 1, mitochondrial; found in 1 microbe; source PathBank
CL(10:0/10:0/14:1(11Z)/28:0) => Capric acid; enzyme: Cardiolipin-specific deacylase 1, mitochondrial; found in 1 microbe; source PathBank
CL(10:0/10:0/14:1(11Z)/28:1(11Z)) => Capric acid; enzyme: Cardiolipin-specific deacylase 1, mitochondrial; found in 1 microbe; source PathBank
CL(10:0/10:0/14:1(11Z)/28:1(9Z)) => Capric acid; enzyme: Cardiolipin-specific deacylase 1, mitochondrial; found in 1 microbe; source PathBank
CL(10:0/10:0/14:1(11Z)/30:0) => Capric acid; enzyme: Cardiolipin-specific deacylase 1, mitochondrial; found in 1 microbe; source PathBank
CL(10:0/10:0/14:1(9Z)/26:0) => Capric acid; enzyme: Cardiolipin-specific deacylase 1, mitochondrial; found in 1 microbe; source PathBank
CL(10:0/10:0/14:1(9Z)/26:1(11Z)) => Capric acid; enzyme: Cardiolipin-specific deacylase 1, mitochondrial; found in 1 microbe; source PathBank
CL(10:0/10:0/14:1(9Z)/26:1(9Z)) => Capric acid; enzyme: Cardiolipin-specific deacylase 1, mitochondrial; found in 1 microbe; source PathBank
CL(10:0/10:0/14:1(9Z)/28:0) => Capric acid; enzyme: Cardiolipin-specific deacylase 1, mitochondrial; found in 1 microbe; source PathBank
CL(10:0/10:0/14:1(9Z)/28:1(11Z)) => Capric acid; enzyme: Cardiolipin-specific deacylase 1, mitochondrial; found in 1 microbe; source PathBank
CL(10:0/10:0/14:1(9Z)/28:1(9Z)) => Capric acid; enzyme: Cardiolipin-specific deacylase 1, mitochondrial; found in 1 microbe; source PathBank
CL(10:0/10:0/14:1(9Z)/30:0) => Capric acid; enzyme: Cardiolipin-specific deacylase 1, mitochondrial; found in 1 microbe; source PathBank
CL(10:0/10:0/15:0/25:0) => Capric acid; enzyme: Cardiolipin-specific deacylase 1, mitochondrial; found in 1 microbe; source PathBank
CL(10:0/10:0/15:0/25:1(11Z)) => Capric acid; enzyme: Cardiolipin-specific deacylase 1, mitochondrial; found in 1 microbe; source PathBank
CL(10:0/10:0/15:0/25:1(9Z)) => Capric acid; enzyme: Cardiolipin-specific deacylase 1, mitochondrial; found in 1 microbe; source PathBank
CL(10:0/10:0/15:0/27:0) => Capric acid; enzyme: Cardiolipin-specific deacylase 1, mitochondrial; found in 1 microbe; source PathBank
CL(10:0/10:0/15:0/27:1(11Z)) => Capric acid; enzyme: Cardiolipin-specific deacylase 1, mitochondrial; found in 1 microbe; source PathBank
CL(10:0/10:0/15:0/27:1(9Z)) => Capric acid; enzyme: Cardiolipin-specific deacylase 1, mitochondrial; found in 1 microbe; source PathBank
CL(10:0/10:0/15:0/29:0) => Capric acid; enzyme: Cardiolipin-specific deacylase 1, mitochondrial; found in 1 microbe; source PathBank
CL(10:0/10:0/15:1(11Z)/25:0) => Capric acid; enzyme: Cardiolipin-specific deacylase 1, mitochondrial; found in 1 microbe; source PathBank
CL(10:0/10:0/15:1(11Z)/25:1(11Z)) => Capric acid; enzyme: Cardiolipin-specific deacylase 1, mitochondrial; found in 1 microbe; source PathBank
CL(10:0/10:0/15:1(11Z)/25:1(9Z)) => Capric acid; enzyme: Cardiolipin-specific deacylase 1, mitochondrial; found in 1 microbe; source PathBank
CL(10:0/10:0/15:1(11Z)/27:0) => Capric acid; enzyme: Cardiolipin-specific deacylase 1, mitochondrial; found in 1 microbe; source PathBank
CL(10:0/10:0/15:1(11Z)/27:1(11Z)) => Capric acid; enzyme: Cardiolipin-specific deacylase 1, mitochondrial; found in 1 microbe; source PathBank
CL(10:0/10:0/15:1(11Z)/27:1(9Z)) => Capric acid; enzyme: Cardiolipin-specific deacylase 1, mitochondrial; found in 1 microbe; source PathBank
CL(10:0/10:0/15:1(11Z)/29:0) => Capric acid; enzyme: Cardiolipin-specific deacylase 1, mitochondrial; found in 1 microbe; source PathBank
CL(10:0/10:0/15:1(9Z)/25:0) => Capric acid; enzyme: Cardiolipin-specific deacylase 1, mitochondrial; found in 1 microbe; source PathBank
CL(10:0/10:0/15:1(9Z)/25:1(11Z)) => Capric acid; enzyme: Cardiolipin-specific deacylase 1, mitochondrial; found in 1 microbe; source PathBank
CL(10:0/10:0/15:1(9Z)/25:1(9Z)) => Capric acid; enzyme: Cardiolipin-specific deacylase 1, mitochondrial; found in 1 microbe; source PathBank
CL(10:0/10:0/15:1(9Z)/27:0) => Capric acid; enzyme: Cardiolipin-specific deacylase 1, mitochondrial; found in 1 microbe; source PathBank
CL(10:0/10:0/15:1(9Z)/27:1(11Z)) => Capric acid; enzyme: Cardiolipin-specific deacylase 1, mitochondrial; found in 1 microbe; source PathBank
CL(10:0/10:0/15:1(9Z)/27:1(9Z)) => Capric acid; enzyme: Cardiolipin-specific deacylase 1, mitochondrial; found in 1 microbe; source PathBank
CL(10:0/10:0/15:1(9Z)/29:0) => Capric acid; enzyme: Cardiolipin-specific deacylase 1, mitochondrial; found in 1 microbe; source PathBank
CL(10:0/10:0/16:0/22:0) => Capric acid; enzyme: Cardiolipin-specific deacylase 1, mitochondrial; found in 1 microbe; source PathBank
CL(10:0/10:0/16:0/24:0) => Capric acid; enzyme: Cardiolipin-specific deacylase 1, mitochondrial; found in 1 microbe; source PathBank
CL(10:0/10:0/16:0/24:1(11Z)) => Capric acid; enzyme: Cardiolipin-specific deacylase 1, mitochondrial; found in 1 microbe; source PathBank
CL(10:0/10:0/16:0/24:1(9Z)) => Capric acid; enzyme: Cardiolipin-specific deacylase 1, mitochondrial; found in 1 microbe; source PathBank
CL(10:0/10:0/16:0/26:0) => Capric acid; enzyme: Cardiolipin-specific deacylase 1, mitochondrial; found in 1 microbe; source PathBank
CL(10:0/10:0/16:0/26:1(11Z)) => Capric acid; enzyme: Cardiolipin-specific deacylase 1, mitochondrial; found in 1 microbe; source PathBank
CL(10:0/10:0/16:0/26:1(9Z)) => Capric acid; enzyme: Cardiolipin-specific deacylase 1, mitochondrial; found in 1 microbe; source PathBank
CL(10:0/10:0/16:0/28:0) => Capric acid; enzyme: Cardiolipin-specific deacylase 1, mitochondrial; found in 1 microbe; source PathBank
CL(10:0/10:0/16:0/28:1(11Z)) => Capric acid; enzyme: Cardiolipin-specific deacylase 1, mitochondrial; found in 1 microbe; source PathBank
CL(10:0/10:0/16:0/28:1(9Z)) => Capric acid; enzyme: Cardiolipin-specific deacylase 1, mitochondrial; found in 1 microbe; source PathBank
CL(10:0/10:0/16:0/30:0) => Capric acid; enzyme: Cardiolipin-specific deacylase 1, mitochondrial; found in 1 microbe; source PathBank
CL(10:0/10:0/16:1(11Z)/24:0) => Capric acid; enzyme: Cardiolipin-specific deacylase 1, mitochondrial; found in 1 microbe; source PathBank
CL(10:0/10:0/16:1(11Z)/24:1(11Z)) => Capric acid; enzyme: Cardiolipin-specific deacylase 1, mitochondrial; found in 1 microbe; source PathBank
CL(10:0/10:0/16:1(11Z)/24:1(9Z)) => Capric acid; enzyme: Cardiolipin-specific deacylase 1, mitochondrial; found in 1 microbe; source PathBank
CL(10:0/10:0/16:1(11Z)/26:0) => Capric acid; enzyme: Cardiolipin-specific deacylase 1, mitochondrial; found in 1 microbe; source PathBank
CL(10:0/10:0/16:1(11Z)/26:1(11Z)) => Capric acid; enzyme: Cardiolipin-specific deacylase 1, mitochondrial; found in 1 microbe; source PathBank
CL(10:0/10:0/16:1(11Z)/26:1(9Z)) => Capric acid; enzyme: Cardiolipin-specific deacylase 1, mitochondrial; found in 1 microbe; source PathBank
CL(10:0/10:0/16:1(11Z)/28:0) => Capric acid; enzyme: Cardiolipin-specific deacylase 1, mitochondrial; found in 1 microbe; source PathBank
CL(10:0/10:0/16:1(11Z)/28:1(11Z)) => Capric acid; enzyme: Cardiolipin-specific deacylase 1, mitochondrial; found in 1 microbe; source PathBank
CL(10:0/10:0/16:1(11Z)/28:1(9Z)) => Capric acid; enzyme: Cardiolipin-specific deacylase 1, mitochondrial; found in 1 microbe; source PathBank
CL(10:0/10:0/16:1(11Z)/30:0) => Capric acid; enzyme: Cardiolipin-specific deacylase 1, mitochondrial; found in 1 microbe; source PathBank
CL(10:0/10:0/16:1(9Z)/24:0) => Capric acid; enzyme: Cardiolipin-specific deacylase 1, mitochondrial; found in 1 microbe; source PathBank
CL(10:0/10:0/16:1(9Z)/24:1(11Z)) => Capric acid; enzyme: Cardiolipin-specific deacylase 1, mitochondrial; found in 1 microbe; source PathBank
CL(10:0/10:0/16:1(9Z)/24:1(9Z)) => Capric acid; enzyme: Cardiolipin-specific deacylase 1, mitochondrial; found in 1 microbe; source PathBank
CL(10:0/10:0/16:1(9Z)/26:0) => Capric acid; enzyme: Cardiolipin-specific deacylase 1, mitochondrial; found in 1 microbe; source PathBank
CL(10:0/10:0/16:1(9Z)/26:1(11Z)) => Capric acid; enzyme: Cardiolipin-specific deacylase 1, mitochondrial; found in 1 microbe; source PathBank
CL(10:0/10:0/16:1(9Z)/26:1(9Z)) => Capric acid; enzyme: Cardiolipin-specific deacylase 1, mitochondrial; found in 1 microbe; source PathBank
CL(10:0/10:0/16:1(9Z)/28:0) => Capric acid; enzyme: Cardiolipin-specific deacylase 1, mitochondrial; found in 1 microbe; source PathBank
CL(10:0/10:0/16:1(9Z)/28:1(11Z)) => Capric acid; enzyme: Cardiolipin-specific deacylase 1, mitochondrial; found in 1 microbe; source PathBank

Reaction type: Deacylation